Reactions and enzymes of one metabolic pathway
1. UDP-glucose + 1,2-diacyl-sn-glycerol = UDP + 3-D-glucosyl-1,2-diacyl-sn-glycerol
   enzyme: diglucosyl diacylglycerol synthase (1,6-linking) (EC 2.4.1.315) [Bacillus subtilis subsp. subtilis str. 168 ugtP]; monoglucosyldiacylglycerol synthase (EC 2.4.1.336); 1,2-diacylglycerol 3-alpha-glucosyltransferase (EC 2.4.1.337)
   note: natural substrates, generic
   ids: KEGG R02689; MetaCyc 2.4.1.157-RXN,RXN-16648; BRENDA BR47650,BR51523
2. UDP-alpha-D-galactose + 1,2-diacyl-3-O-(beta-D-galactosyl)-sn-glycerol = UDP + 1,2-diacyl-3-O-[alpha-D-galactosyl-(1->6)-beta-D-galactosyl]-sn-glycerol
   enzyme: digalactosyldiacylglycerol synthase (EC 2.4.1.241) [Arabidopsis thaliana DGD1, DGD2]
   note: natural substrates, generic
   ids: KEGG R04469; MetaCyc RXN-1225; BRENDA BR48624
3. a 1,2-diacyl-3-O-(beta-D-glucopyranosyl)-sn-glycerol = a 1,2-diacyl-3-O-(beta-D-galactopyranosyl)-sn-glycerol
   enzyme: monoglucosyldiacylglycerol epimerase (EC 5.1.3.34)
   note: natural substrates, generic
   ids: MetaCyc RXN-16647; BRENDA BR51425
Gene names in square brackets are Swiss-Prot proteins with that EC number.

Pathway: galactolipid biosynthesis II (MetaCyc pathway; reactions matched in BKMS-react)